Organism: Homo sapiens
Source: DisGeNet, disease

Members (163):
1. ABCB1, ACKR3, ACSL1, ACTB, ACTG1, ACTN4, ADCY5, ALCAM, ANGPTL4, ANXA1, ANXA4, AQP1, ATP7B, BASP1, BCL2, BCL2L1, BRCA1, CAPZB, CASK, CCND1, CCNH, CDC42, CDH1, CDK4, CDS1, CNN3, COL5A1, CORO1A, CSF2, CSF3, CSN2, CSN3, DBI, DES, DNMT1, DNMT3B, DUSP6, EEF1A1, EFEMP1, EGFR, EIF5A, ENO1, EPCAM, EPHX1, ESR1, ESR2, EZR, FABP4, FHIT, FN1
2. FURIN, G0S2, GATA3, GATM, GDA, GGT1, GLYCAM1, GNAI2, GSS, GSTP1, GSTT1, H3-3A, HBA2, HIF1A, HNRNPA1, HRAS, ID3, ID4, IL6ST, INSIG1, KITLG, KRAS, KRT5, KRT71, KYAT1, LGALS7B, LIN7A, LPL, LSR, LY96, MDH2, MERTK, MET, MGP, MIF, MPZL1, MRC2, MYC, NDN, NSMF, OXT, PADI4, PDGFA, PEBP1, PGAM1, PGR, PHB1, PIK3R1, PKM, PLAUR
3. PLK2, PPARA, PRDX2, PRLR, PSMA4, PSME1, PTBP1, PTEN, PTGS1, PTGS2, PTN, RAN, RASA1, RASGRF2, RB1, RBP1, RBP4, RCN1, RHOA, RPL3, RPL6, RPS14, S100A6, S1PR1, SCARB1, SCD, SELENOP, SGK1, SLC12A2, SLC25A10, SNCG, SNRPD3, SOD2, SOX9, SPINT2, SRSF2, STAT3, STAT5A, STMN1, TF, TGFB1, TGFBR2, THRSP, TKT, TLE4, TLR4, TMEM37, TP53, TP53I3, TP63
4. TPM3, TRPS1, TSC22D1, TSHR, TUBB2B, TYMP, UBE2I, UCP2, URI1, VAMP8, VHL, XDH, YWHAZ

Category: Carcinomatosis